Organism: Homo sapiens
Source: CellChatDB v2

Ligand -> receptor pairs (+ joins subunits):
- FLT3LG -> FLT3 (secreted signaling; PMID 25992210)

Ligand-side genes: FLT3LG (Fms-related tyrosine kinase 3 ligand)
Receptor genes: FLT3 (Receptor-type tyrosine-protein kinase FLT3)

Signalling family: FLT3 signalling